Pathway: L-phenylalanine degradation
Organism: Sus scrofa (Pig)

Class: Amino-acid degradation

Sub-pathway: acetoacetate and fumarate from L-phenylalanine
Step 3 of 6: 4-hydroxyphenylpyruvate dioxygenase, gene HPD, UniProt Q02110, EC 1.13.11.27, 2.1.1.348
  3-(4-hydroxyphenyl)pyruvate + O2 => homogentisate + CO2 [RHEA:16189]
  an adenosine in mRNA + S-adenosyl-L-methionine = an N(6)-methyladenosine in mRNA + S-adenosyl-L-homocysteine + H(+) [RHEA:55584]
  Cofactors: Fe(2+)
  Location: Cytoplasm. Endoplasmic reticulum membrane; Peripheral membrane protein. Golgi apparatus membrane; Peripheral membrane protein. Nucleus
  Function: Catalyzes the conversion of 4-hydroxyphenylpyruvic acid to homogentisic acid, one of the steps in tyrosine catabolism. In addition may act as a N6-methyltransferase that methylates adenosine residues at the N(6) position of some RNAs.
